Equation: an N-acyl-L-homoserine lactone + H2O = an N-acyl-L-homoserine + H(+)
Left side:
- an N-acyl-L-homoserine lactone [N-acyl-L-homoserine lactone]: CHEBI:55474; formula C5H6NO3R, charge 0; SMILES *C(=O)N[C@H]1CCOC1=O
- H2O [water]: CHEBI:15377; formula H2O, charge 0; SMILES O
Right side:
- an N-acyl-L-homoserine [N-acyl-L-homoserinate]: CHEBI:58921; formula C5H7NO4R, charge -1; SMILES [1*]C(=O)N[C@@H](CCO)C(=O)[O-]
- H(+) [hydron]: CHEBI:15378; formula H, charge 1; SMILES [H+]
Reaction SMILES (left to right): *C(=O)N[C@H]1CCOC1=O.[H]O[H]>>[1*]C(=O)N[C@@H](CCO)C(=O)[O-].[H+]
Status: approved, chemically balanced.

Enzymes curated in Swiss-Prot (27 proteins, 19 organisms):
- Agrobacterium fabrum (strain C58 / ATCC 33970) (Agrobacterium tumefaciens (strain C58)): aiiB (A9CKY2; experimental; PMID:17900178); attM (Q7D3U0; by similarity)
- Agrobacterium tumefaciens: attM (Q8VPD5; experimental; PMID:11930013)
- Arthrobacter sp: ahlD (Q7X3T2; experimental; PMID:12777494)
- Bacillus cereus: Y2-aiiA (Q08GP4; experimental; PMID:16972128)
- Bacillus sp: aiiA (Q9L8R8; experimental; PMID:10716724, PMID:11459062, PMID:14734559)
- Bacillus thuringiensis: aiiA (A3FJ64; experimental; PMID:15895999)
- Bacillus thuringiensis subsp. kurstaki: aiiA (P0CJ63; experimental; PMID:16314577)
- Homo sapiens (Human): PON1 (P27169; experimental; PMID:15098021, PMID:15772423); PON2 (Q15165; experimental; PMID:15772423); PON3 (Q15166; experimental; PMID:15772423)
- Microbacterium testaceum (strain StLB037): aiiM (C6L862; experimental; PMID:20173075)
- Mus musculus (Mouse): Pon1 (P52430; experimental; PMID:15963993); Pon2 (Q62086; experimental; PMID:15963993); Pon3 (Q62087; experimental; PMID:15963993)
- Oryctolagus cuniculus (Rabbit): PON1 (P27170; experimental; PMID:1718413); PON3 (Q9BGN0)
- Azorhizobium caulinodans (strain ATCC 43989 / DSM 5975 / JCM 20966 / LMG 6465 / NBRC 14845 / NCIMB 13405 / ORS 571): attM (A8IQD2; by similarity)
- Bacillus thuringiensis subsp. aizawai: aiiA (Q7B8C5; by similarity)
- Bacillus thuringiensis subsp. indiana: aiiA (Q7B8C3; by similarity)
- Bos taurus (Bovine): PON2 (Q58DS7)
- Canis lupus familiaris (Dog) (Canis familiaris): PON2 (P54832)
- Rattus norvegicus (Rat): Pon1 (P55159; by similarity); Pon3 (Q68FP2); Pon2 (Q6AXM8)
- Rhizobium johnstonii (strain DSM 114642 / LMG 32736 / 3841) (Rhizobium leguminosarum bv. viciae): attM (Q1M813; by similarity)
- Rhizobium rhizogenes (strain K84 / ATCC BAA-868) (Agrobacterium radiobacter): aiiB (B9JPK6; by similarity)

Literature: PMID:17307843, PMID:16314577

Enzyme classification: EC 3.1.1.81, quorum-quenching N-acyl-homoserine lactonase
Gene Ontology function: GO:0102007 acyl-L-homoserine-lactone lactonohydrolase activity
Cross-references: MetaCyc 3.1.1.81-RXN; KEGG R08970
Rhea entry RHEA:22576.
